Reaction: (4S)-4-hydroxy-2-oxoheptanedioate = (4Z)-2-oxohept-4-enedioate + H2O
Mass and charge balanced.
Compounds:
- (4S)-4-hydroxy-2-oxoheptanedioate (MNXM1371234; chebi:87522), C7H8O6, charge -2, SMILES O=C([O-])CC[C@H](O)CC(=O)C(=O)[O-]
- (4Z)-2-oxohept-4-enedioate (MNXM727976; chebi:87507), C7H6O5, charge -2, SMILES O=C([O-])C/C=C\CC(=O)C(=O)[O-]
- H2O (WATER; mnx:WATER), H2O, charge 0, SMILES [H]O[H]

The same reaction in each source database:
- MetaCyc: (4Z)-2-oxohept-4-enedioate + H2O => (4S)-4-hydroxy-2-oxoheptanedioate
- Rhea: (4Z)-2-oxohept-4-enedioate + H2O = (4S)-4-hydroxy-2-oxoheptanedioate
- ModelSEED: H2O + 2-Oxohept-3-enedioate = 4-Hydroxy-2-ketopimelate
- ModelSEED: H2O + 2-Oxohept-3-enedioate = 2,4-Dihydroxyhept-2-enedioate

Names: R04131; 2-oxohept-3-enedioate-hydroxylation; R04132; 2-oxo-hept-3-ene-1,7-dioate hydratase; 2-oxo-hept-4-ene-1,7-dioate hydratase
EC numbers: 4.2.1.-; 4.2.1.163 (2-oxo-hept-4-ene-1,7-dioate hydratase)
Source identifiers: MetaCyc HYDROXYHEPTA-DIENEDIOATE-HYDROXY-RXN, Rhea 42072, ModelSEED rxn02882, ModelSEED rxn02883
MetaNetX MNXR152228
